TAS2R16: pathway-derived functional interactions
Reactome functional interaction network. Organism: Homo sapiens.

TAS2R16 is functionally linked, without direction, to [same complex, shared input] GNAI1, GNAI2, GNAI3, GNAT3, GNB1, GNG2.
TAS2R16 is functionally linked, without direction, to [same complex] GNB3, GNG13.
TAS2R16 is inhibited by (-) [inhibition] GPSM1, GPSM3.